CCL23
Organism: Homo sapiens
Identifier: P55773
Protein name: C-C motif chemokine 23

Regulation collected from pathway and interaction resources:
- Signalling regulators without a cited paper, each activates CCL23: IL4 [Wang]

Intercellular roles and location: ecm, extracellular, ligand, secreted